Reaction: NAD+ + (meso) D-glycero-L-altro-Heptitol <-> NADH + H+ + D-Sedoheptulose (SABIO-RK)

Ovis aries: L-iditol 2-dehydrogenase (EC 1.1.1.14), SORD (P07846). Source: Substrate specificity of sheep liver sorbitol dehydrogenase (PMID 9461546).
  NAD+ + (meso) D-glycero-L-altro-Heptitol => D-Sedoheptulose + NADH + H+; tissue liver; pH 7.4, 23.5 °C; Km((meso) D-glycero-L-altro-Heptitol) 0.0088 M, concentration((meso) D-glycero-L-altro-Heptitol) 0.0022 to 0.044 M, kcat/Km((meso) D-glycero-L-altro-Heptitol) 7400 M^-1 s^-1, concentration(NAD+) 0.001 M, kcat 0.065 s^-1
  NAD+ + (meso) D-glycero-L-altro-Heptitol => H+ + D-Sedoheptulose + NADH; tissue liver; pH 9.9, 23.5 °C; concentration(NAD+) 0.001 M, Km((meso) D-glycero-L-altro-Heptitol) 0.065 M, kcat 2.1 s^-1, kcat/Km((meso) D-glycero-L-altro-Heptitol) 3.2e+04 M^-1 s^-1